Pathway: L-lysine biosynthesis via DAP pathway
Organism: Bacillus anthracis

Class: Amino-acid biosynthesis

Sub-pathway: (S)-tetrahydrodipicolinate from L-aspartate
Step 4 of 4: 4-hydroxy-tetrahydrodipicolinate reductase, gene dapB (BA_1555), UniProt Q81SU0, EC 1.17.1.8
  (S)-2,3,4,5-tetrahydrodipicolinate + NAD(+) + H2O = (2S,4S)-4-hydroxy-2,3,4,5-tetrahydrodipicolinate + NADH + H(+) [RHEA:35323]
  (S)-2,3,4,5-tetrahydrodipicolinate + NADP(+) + H2O = (2S,4S)-4-hydroxy-2,3,4,5-tetrahydrodipicolinate + NADPH + H(+) [RHEA:35331]
  Location: Cytoplasm
  Function: Catalyzes the conversion of 4-hydroxy-tetrahydrodipicolinate (HTPA) to tetrahydrodipicolinate.
  Evidence for the pathway: by sequence model

Sub-pathway: LL-2,6-diaminopimelate from (S)-tetrahydrodipicolinate (acetylase route)
Step 1 of 3: 2,3,4,5-tetrahydropyridine-2,6-dicarboxylate N-acetyltransferase, gene dapH (BA_4194), UniProt Q81MQ2, EC 2.3.1.89
  (S)-2,3,4,5-tetrahydrodipicolinate + acetyl-CoA + H2O = L-2-acetamido-6-oxoheptanedioate + CoA [RHEA:13085]
  Evidence for the pathway: by sequence model
Step 3 of 3: N-acetyldiaminopimelate deacetylase, gene BA_4193, UniProt Q81MQ3, EC 3.5.1.47
  N-acetyl-(2S,6S)-2,6-diaminopimelate + H2O = (2S,6S)-2,6-diaminopimelate + acetate [RHEA:20405]
  Function: Catalyzes the conversion of N-acetyl-diaminopimelate to diaminopimelate and acetate.
  Evidence for the pathway: by sequence model

Sub-pathway: DL-2,6-diaminopimelate from LL-2,6-diaminopimelate
Step 1 of 1: Diaminopimelate epimerase, gene dapF (BA_5170), UniProt Q81XR2, EC 5.1.1.7
  (2S,6S)-2,6-diaminopimelate = meso-2,6-diaminopimelate [RHEA:15393]
  Location: Cytoplasm
  Evidence for the pathway: by sequence model
